LIN7B: pathway-derived functional interactions
Reactome functional interaction network. Organism: Homo sapiens.

- LIN7B acts on [activation] CPLX1, PPFIA1, PPFIA2, PPFIA3, PPFIA4, RAB3A, RIMS1, SLC18A2, SNAP25, STX1A, STXBP1, SYT1, TSPOAP1, UNC13B, VAMP2.
- LIN7B is functionally linked, without direction, to [same complex, shared input] APBA1, CASK, DLG1, GRIN1, GRIN2B, KIF17, NRXN1, NRXN2, NRXN3, RHOA, RTKN.